Inhibition, 5-hydroxytryptamine transporter (5-HTT; SERT) leads to Increased, muscular waves in foot
Key event relationship 1316, AOP-Wiki
Upstream event: Inhibition, 5-hydroxytryptamine transporter (5-HTT; SERT)
Downstream event: Increased, muscular waves in foot

Part of:
- 5-hydroxytryptamine transporter (5-HTT; SERT) inhibition leading to population decline (AOP 97)